Pathway figure: Fluorosed Mouse Ameloblasts Have Increased SATB1 Retention and GAq Activity
Paper: Fluorosed Mouse Ameloblasts Have Increased SATB1 Retention and Gαq Activity. Yan Zhang, et al. PLoS One. 2014;9(8):e103994. PMC4121220, Figure 7
Possible Homo sapiens genes, matched automatically to the figure's text: PRKCQ, SATB1, GNAQ, PLCB4, PRKCB, PRKCZ, PRKCD, PRKD3, PRKCH, PLCB3, PLCB2, PRKCI, PRKCG, PLCB1, PRKCE, PRKCA

Caption: This possible mechanism suggests that fluoride can combine with other ions (X) to mimic the chemical structure of γ-phosphate. Upon entering the cells, ion/fluoride complex (XFn) (such as AlF4) can bind to GDP, together to activate Gαq protein in ameloblasts, which in turn activates phospholipase C β (PLCβ) that cleaves phosphatidylinositol 4,5-bisphosphate (PIP2) into diacyl glycerol (DAG) and inositol 1,4,5-trisphosphate (IP3). Increased DAG sequentially activates PKC, which can then phosphorylate SATB1. SATB1 can be hydrolyzed by caspase-6, while phosphorylation prevents SATB1 from hydrolyzing by caspase-6, resulting in an apparent relative increase in SATB1 in cells.
